Pathway figure: Radiation-induced Cell Death and Its Mechanisms
Paper: Radiation-induced Cell Death and Its Mechanisms. Yunfei Jiao, et al. Health Phys. 2022 Nov;123(5):376-386. PMC9512240, F1
Text mining of the figure suggests these Homo sapiens genes: CDC42, RAC1, CYCS

Caption: Signaling pathways involved in radiation-induced apoptosis. After being induced by radiation, the initiation of apoptosis is mainly activated by two different pathways, intrinsic and extrinsic, both of which ultimately complete apoptosis by activating the execution pathway. Additionally, ionizing radiation can promote apoptosis in other two ways, P53 and SAPK/JNK pathways.
